Pathway figure: Transcriptome analysis of HeLa cells response to Brucella melitensis infection: A molecular approach to understand the role of the mucosal epithelium in the onset of the Brucella pathogenesis
Paper: Transcriptome analysis of HeLa cells response to Brucella melitensis infection: A molecular approach to understand the role of the mucosal epithelium in the onset of the Brucella pathogenesis. Carlos A. Rossetti, et al. Microbes Infect. ;14(9):756-767. PMC3389182, Figure 1
Text mining of the figure suggests these Homo sapiens genes: PRKACA, PRKACB, MAX, DDIT3, RASGRF2, RASGRP2, ELK1, ELK4, MARK1, RPS6KA4, DAXX, GADD45G, GADD45A, MAP3K12, JUN, DSP, CASP3, STK4, CRK, MAP2K4, MAP3K10, MAP4K3, IKBKG, CHUK, DUSP14, EGFR, NTRK1, PLA2G5, YWHAZ, BRAF, MAP2K1, GRB2, SOS2, RAPGEF4, MOS, MARK4, MYC, MAPT

Caption: This is an example of the DBN model trained with experimental and control expression data showing the mechanistic genes indicated by concentric rings around the node (each node represents a gene and its expression levels). Increasing up regulation is indicated by the gradient colors from light yellow to dark red and down regulation is from light green to dark green. The thickness of the dark green arcs connecting genes (i.e.,IL1R1->CASP2, FGF7->FGFR2) indicate a strong negative correlation relationship while thicker brown arcs indicate a strong positive correlation (i.e., MAPK1->MYC).
